A compound

Properties
Formula: C77H132N2O27P4(C13H24NO12P)n

Reactions
n UDP-N-acetyl-alpha-D-glucosamine + 4-O-(D-Ribitylphospho)n-di[(2R)-1-glycerophospho]-N-acetyl-beta-D-mannosaminyl-(1->4)-N-acetyl-alpha-D-glucosaminyl-diphospho-ditrans,octacis-undecaprenol <=> n UDP + this compound (R12014, EC 2.4.1.355)

Pathways
Teichoic acid biosynthesis (map00552)

The compound described above: 4-O-(2-N-Acetyl-beta-D-glucosaminyl-D-ribitylphospho)n-di[(2R)-1-glycerophospho]-N-acetyl-beta-D-mannosaminyl-(1->4)-N-acetyl-alpha-D-glucosaminyl-diphospho-ditrans,octacis-undecaprenol
KEGG compound C21849

Comment
Same as: G13176

Cross-references
PubChem: 375580942
